Thiourea
Rattus norvegicus, Comparative Toxicogenomics Database, MeSH D013890

Thiourea results in decreased expression of mRNA:
- Aqp1, Aqp4, Aqp5, Cftr, Scnn1a, Scnn1b, Scnn1g (PMID 15248066)

Thiourea results in increased expression of mRNA:
- Aqp3 (PMID 15248066)

Interactions in context:
- AQP9 protein results in increased uptake of Thiourea (PMID 9733774)
- Thiourea analog inhibits the reaction [Diclofenac results in increased activity of CASP3 protein] (PMID 14599462)
- Thiourea inhibits the reaction [Benzo(a)pyrene results in decreased expression of HMGCR mRNA] (PMID 19931295)
- Thiourea inhibits the reaction [Benzo(a)pyrene results in decreased expression of HMGCR protein] (PMID 19931295)
- Thiourea analog inhibits the reaction [SLC14A2 protein results in increased transport of Urea] (PMID 11181411)

Effects on cell and tissue processes:
- Thiourea inhibits the reaction [tert-Butylhydroperoxide results in increased response to oxidative stress], in Testis (PMID 12423650)
